glucose-6-phosphate isomerase (EC 5.3.1.9): catalytic mechanism

Phosphoglucose isomerase (EC:5.3.1.9) (PGI) [PMID:1593646] is a dimeric enzyme that catalyses the reversible isomerisation of glucose-6-phosphate and fructose-6-phosphate. PGI is involved in different pathways: in most higher organisms it is involved in glycolysis; in mammals it is involved in gluconeogenesis; in plants in carbohydrate biosynthesis; in some bacteria it provides a gateway for fructose into the Entner-Doudouroff pathway. The multifunctional protein, PGI, is also known as neuroleukin (a neurotrophic factor that mediates the differentiation of neurons), autocrine motility factor (a tumour-secreted cytokine that regulates cell motility), differentiation and maturation mediator and myofibril-bound serine proteinase inhibitor, and has different roles inside and outside the cell. In the cytoplasm, it catalyses the second step in glycolysis, while outside the cell it serves as a nerve growth factor and cytokine [PMID:10653639].
Reference protein: Glucose-6-phosphate isomerase, GPI (Q9N1E2) of Oryctolagus cuniculus (Rabbit)
Reaction: alpha-D-glucose 6-phosphate(2-) (CHEBI:58225) => D-fructofuranose 6-phosphate(2-) (CHEBI:61527)

Catalytic residues:
- Gly272 (Gly271 in PDB 1dqr chain A, CATH 3.40.50.10490), main-N: electrostatic stabiliser
- Lys211 (Lys210 in PDB 1dqr chain A, CATH 3.40.50.10490): electrostatic stabiliser
- Glu217 (Glu216 in PDB 1dqr chain A, CATH 3.40.50.10490): modifies pKa
- Arg273 (Arg272 in PDB 1dqr chain A, CATH 3.40.50.10490): electrostatic stabiliser
- Glu358 (Glu357 in PDB 1dqr chain A, CATH 3.40.50.10490): proton acceptor, proton donor
- Lys519 (Lys518 in PDB 1dqr chain A, CATH 1.10.1390.10): proton acceptor, proton donor
- His389 (His388 in PDB 1dqr chain B, CATH 3.40.50.10490): proton acceptor, proton donor

Mechanism proposal 1 (rating 3 of 3): The proposed mechanism for sugar isomerisation involves several steps and is thought to occur via general acid/base catalysis. Since glucose 6-phosphate and fructose 6-phosphate exist predominantly in their cyclic forms, PGI is believed to catalyse first the opening of the hexose ring to yield the straight chain form of the substrates. Glucose 6-phosphate and fructose 6-phosphate then undergo isomerisation via formation of a cis-enediol intermediate with the double bond located between C-1 and C-2. The intermediate then undergoes a second keto-enol tautomerisation with reprotonation of the substrate occuring at C1. This is then followed by ring closure.
Step 1. Ring opening step. His388 abstracts a proton from substrate, breaking the C-O bond and forming the open sugar ring.
Step 2. Glu357 abstracts a proton from the C2 position of the open chain form of the substrate, resulting in the cis-enediol(ate) intermediate. His398 is inferred to act as the general acid in this step due to its proximity.
Step 3. The protonated Glu357 side chain then transfers the same proton to the C-1 position of the intermediate, yielding the open chain form of d-fructose-6-phosphate
Step 4. Lys518 initiates the catalytic ring closure reaction to form the final product,
Chemical components: intramolecular nucleophilic addition, cyclisation, native state of enzyme regenerated, assisted keto-enol tautomerisation, decyclisation, overall reactant used, proton transfer, intramolecular elimination
References: Crystal structure of rabbit phosphoglucose isomerase, a glycolytic enzyme that moonlights as neuroleukin, autocrine motility factor, and differentiation mediator. (PMID:10653639); Glucose-6-phosphate isomerase. (PMID:6115414); doi:10.1021/bi0018483; The crystal structure of rabbit phosphoglucose isomerase complexed with 5-phospho-D-arabinonohydroxamic acid. (PMID:11983887); doi:10.1021/bi002916o; The crystal structure of rabbit phosphoglucose isomerase complexed with D-sorbitol-6-phosphate, an analog of the open chain form of D-glucose-6-phosphate. (PMID:15689508); The crystal structure of mouse phosphoglucose isomerase at 1.6A resolution and its complex with glucose 6-phosphate reveals the catalytic mechanism of sugar ring opening. (PMID:15342241)
